citR regulon
Bacillus subtilis 168, CoryneRegNet 7

Regulator gene: BSU_09430, transcriptional regulator CitR (LysR family)

Targets (1):
- citA (BSU_09440), citrate synthase I: experimental (DBTBS), PMID 8045899
